PRKCZ: innate immunity interactions
Curated in InnateDB. Organism: Homo sapiens.

- ADAP1 interacts with PRKCZ (physical association). pull down, PMID 12893243; affinity chromatography technology, PMID 12893243
- AGER interacts with PRKCZ (physical association). anti tag coimmunoprecipitation, epithelial cell, embryonic kidney cell line, PMID 21829704
- AJUBA physically interacts with PRKCZ (physical interaction). anti tag coimmunoprecipitation, kidney cell line, PMID 15870274
- AKT2 interacts with PRKCZ (physical association). coimmunoprecipitation, epithelial cell, breast adenocarcinoma cell line, PMID 18353613; affinity chromatography technology, PMID 18353613
- AKT3 interacts with PRKCZ (physical association). two hybrid, PMID 12162751; anti tag coimmunoprecipitation, PMID 12162751; affinity chromatography technology, PMID 12162751; proximity ligation assay, PMID 25241761
- BAX interacts with PRKCZ (physical association). anti bait coimmunoprecipitation, lung, PMID 17525161
- C1QBP interacts with PRKCZ (physical association). pull down, B cell, PMID 10831594; anti bait coimmunoprecipitation, embryonic kidney cell line, PMID 10831594; affinity chromatography technology, PMID 10831594; affinity chromatography technology, PMID 23402259
- CSNK2A1 interacts with PRKCZ (physical association). anti bait coimmunoprecipitation, monocyte, histiocytic lymphoma cell, PMID 10764587
- CSNK2B interacts with PRKCZ (physical association). anti bait coimmunoprecipitation, monocyte, histiocytic lymphoma cell, PMID 10764587; affinity chromatography technology, PMID 10764587
- CSNK2B physically interacts with PRKCZ (physical interaction). coimmunoprecipitation, monocyte, histiocytic lymphoma cell, PMID 10764587
- Complex of 3 interactors (phosphorylation; CSNK2B as enzyme, NFKBIA as enzyme target). in-gel kinase assay, monocyte, histiocytic lymphoma cell, PMID 10764587
- Complex of 3 interactors (physical association). anti bait coimmunoprecipitation, PMID 11755531
- Complex of 3 interactors (physical association). anti bait coimmunoprecipitation, lung, PMID 17525161
- Complex of 3 interactors (physical association). anti bait coimmunoprecipitation, skin, PMID 11585925; anti tag coimmunoprecipitation, keratinocyte cell line, PMID 11585925
- Complex of 3 interactors (physical association). anti tag coimmunoprecipitation, epithelial cell, liver cancer cell, PMID 15870274
- Complex of 3 interactors (physical association). anti tag coimmunoprecipitation, kidney cell line, PMID 10356400
- Complex of 3 interactors (physical association). anti tag coimmunoprecipitation, kidney cell line, PMID 10747026
- Complex of 3 interactors (physical association). pull down, endothelial cell, PMID 17057644
- Complex of 4 interactors (physical association). anti tag coimmunoprecipitation, epithelial cell, embryonic kidney cell line, PMID 21829704
- Complex of 4 interactors (physical association). anti tag coimmunoprecipitation, liver cancer cell, PMID 15870274
- Complex of 5 interactors (physical association). anti bait coimmunoprecipitation, epithelial cell, embryonic kidney cell line, PMID 21829704
- Complex of 5 interactors (physical association). anti bait coimmunoprecipitation, lymphocyte, PMID 15993755
- FADD interacts with PRKCZ (physical association). anti bait coimmunoprecipitation, myoblast, acute myeloid leukemia cell line, PMID 11739185; affinity chromatography technology, PMID 11739185
- MAP2K5 interacts with PRKCZ (physical association). anti bait coimmunoprecipitation, embryonic kidney cell line, PMID 11158308; affinity chromatography technology, PMID 11158308
- NFKBIA interacts with PRKCZ (physical association). anti bait coimmunoprecipitation, epithelial cell, colorectal adenocarcinoma cell line, PMID 12893839
- NR1H4 interacts with PRKCZ (physical association; PRKCZ as enzyme, NR1H4 as enzyme target). protein kinase assay, sarcoma cell line, PMID 18668687
- PARD6A interacts with PRKCZ (physical association). anti tag coimmunoprecipitation, PMID 17350623; anti tag coimmunoprecipitation, PMID 17057644; two hybrid, PMID 11260256; pull down, PMID 10873802; coimmunoprecipitation, epithelial cell, colorectal adenocarcinoma cell line, PMID 10873802; affinity chromatography technology, PMID 14676191
- PAWR interacts with PRKCZ (physical association). coimmunoprecipitation, epithelial cell, prostate adenocarcinoma cell, PMID 16209943; affinity chromatography technology, PMID 8797824; affinity chromatography technology, PMID 11755531
- PIK3CG interacts with PRKCZ (physical association). anti bait coimmunoprecipitation, pulmonary artery endothelial cell, PMID 16527821
- PIK3R1 interacts with PRKCZ (physical association). anti bait coimmunoprecipitation, PMID 17408603
- PRKCQ interacts with PRKCZ (physical association). two hybrid, PMID 17588663
- PRKCSH interacts with PRKCZ (physical association). two hybrid, PMID 15707389; pull down, kidney, PMID 15707389
- PRKCZ interacts with AKT1 (physical association). coimmunoprecipitation, epithelial cell, breast adenocarcinoma cell line, PMID 18353613; affinity chromatography technology, PMID 10085094; anti bait coimmunoprecipitation, PMID 18650932; affinity chromatography technology, PMID 18353613; affinity chromatography technology, PMID 18650932
- PRKCZ interacts with CDC42 (physical association). anti tag coimmunoprecipitation, fibroblast, kidney, PMID 10873802; pull down, PMID 10733591
- PRKCZ interacts with Mapk14 (physical association). pull down, PMID 15665819; anti bait coimmunoprecipitation, PMID 15665819
- PRKCZ interacts with PARD6B (physical association). pull down, PMID 11260256; two hybrid, PMID 11260256; affinity chromatography technology, PMID 14676191
- PRKCZ interacts with PDPK1 (physical association). two hybrid, PMID 10764742; pull down, embryonic kidney cell line, PMID 10764742; affinity chromatography technology, PMID 9748166; affinity chromatography technology, PMID 11781095
- PRKCZ interacts with Pard3 (physical association). pull down, PMID 10934475
- PRKCZ interacts with Pard6a (physical association). pull down, PMID 10934475
- PRKCZ interacts with Stxbp3b (physical association). pull down, PMID 15986239
- PRKCZ physically interacts with AKT3 (physical interaction). anti bait coimmunoprecipitation, adipocyte, PMID 12162751; enzymatic study, PMID 12162751; two hybrid, PMID 12162751
- PRKCZ physically interacts with Csnk2a1 (physical interaction). anti tag coimmunoprecipitation, fibroblast, embryonic fibroblast cell line, PMID 10764587
- PRKCZ physically interacts with Csnk2b (physical interaction). anti tag coimmunoprecipitation, fibroblast, embryonic fibroblast cell line, PMID 10764587
- PRKCZ physically interacts with IRAK1 (physical interaction). coimmunoprecipitation, monocyte, peripheral blood, PMID 11937546
- PRKCZ physically interacts with PPP1R14A (physical interaction). pull down, PMID 15003508; enzymatic study, PMID 15003508
- PRKCZ physically interacts with Pard6b (physical interaction). gst pull down, PMID 12887891
- Phosphorylation of Cabp4 by PRKCZ (phosphorylation reaction; PRKCZ as enzyme, Cabp4 as enzyme target). protein kinase assay, PMID 18003854
- Phosphorylation (phosphorylation reaction). protein kinase assay, PMID 17639074; anti bait coimmunoprecipitation, embryonic kidney cell line, PMID 17639074
- Phosphorylation of BLVRA by PRKCZ (phosphorylation reaction; PRKCZ as enzyme, BLVRA as enzyme target). protein kinase assay, PMID 17639074; anti bait coimmunoprecipitation, embryonic kidney cell line, PMID 17639074
- Phosphorylation of Tiam1 by PRKCZ (phosphorylation reaction; PRKCZ as enzyme, Tiam1 as enzyme target). protein kinase assay, PMID 10212259
- Phosphorylation of Pard3 by PRKCZ (phosphorylation reaction; PRKCZ as enzyme, Pard3 as enzyme target). protein kinase assay, PMID 10934475
- Phosphorylation of NCF1 by PRKCZ (phosphorylation reaction; PRKCZ as enzyme, NCF1 as enzyme target). protein kinase assay, PMID 11145703
- Phosphorylation of CSNK2A1 by PRKCZ (phosphorylation; CSNK2A1 as enzyme target, PRKCZ as enzyme). in-gel kinase assay, epithelial cell, cervical cancer cell line, PMID 10764587
- Phosphorylation of PPP1R14A by PRKCZ (phosphorylation reaction; PPP1R14A as enzyme target, PRKCZ as enzyme). protein kinase assay, PMID 15003508
- Phosphorylation of WWC1 by PRKCZ (phosphorylation reaction; PRKCZ as enzyme, WWC1 as enzyme target). protein kinase assay, PMID 15081397
- Phosphorylation of BAX by PRKCZ (phosphorylation reaction; PRKCZ as enzyme, BAX as enzyme target). protein kinase assay, alveolar cell, PMID 17525161
- Phosphorylation of ADAP1 by PRKCZ (phosphorylation reaction; PRKCZ as enzyme, ADAP1 as enzyme target). protein kinase assay, PMID 12893243
- Phosphorylation of HABP4 by PRKCZ (phosphorylation reaction; PRKCZ as enzyme, HABP4 as enzyme target). protein kinase assay, lymphoma cell line, PMID 14699138
- Phosphorylation of CSNK2B by PRKCZ (phosphorylation; CSNK2B as enzyme target, PRKCZ as enzyme). in-gel kinase assay, epithelial cell, cervical cancer cell line, PMID 10764587
- Phosphorylation of AGER by PRKCZ (phosphorylation reaction; PRKCZ as enzyme, AGER as enzyme target). protein kinase assay, PMID 21829704
- Phosphorylation of PRKCZ by AJUBA (phosphorylation; AJUBA as enzyme, PRKCZ as enzyme target). protein kinase assay, PMID 15870274
- Phosphorylation of PRKCZ by PRKCZ (phosphorylation reaction; PRKCZ as enzyme, PRKCZ as enzyme target). in-gel kinase assay, neutrophil, blood, PMID 11078718; protein kinase assay, PMID 15665819; mass spectrometry studies of complexes, PMID 15665819
- Phosphorylation (phosphorylation reaction). protein kinase assay, PMID 16287866; pull down, PMID 16287866
- Phosphorylation of CASP9 by PRKCZ (phosphorylation reaction; CASP9 as enzyme target, PRKCZ as enzyme). protein kinase assay, PMID 16287866; pull down, PMID 16287866
- Phosphorylation of CASP9 by PRKCZ (phosphorylation reaction; PRKCZ as enzyme, CASP9 as enzyme target). protein kinase assay, PMID 16287866; pull down, PMID 16287866
- RAC1 interacts with PRKCZ (physical association). anti tag coimmunoprecipitation, fibroblast, kidney, PMID 10873802
- RELA interacts with PRKCZ (physical association). anti bait coimmunoprecipitation, fibroblast, PMID 11684013; affinity chromatography technology, PMID 11684013
- RPS6KB1 interacts with PRKCZ (physical association). anti tag coimmunoprecipitation, embryonic kidney cell line, PMID 16931574; affinity chromatography technology, PMID 16931574
- SLC22A8 interacts with PRKCZ (physical association). two hybrid, PMID 19028678
- SP1 interacts with PRKCZ (physical association). anti bait coimmunoprecipitation, choriocarcinoma cell line, PMID 16943418; affinity chromatography technology, PMID 16943418
- SQSTM1 interacts with PRKCZ (physical association). anti bait coimmunoprecipitation, embryonic kidney cell line, PMID 19850933; affinity chromatography technology, PMID 10747026; affinity chromatography technology, PMID 11755531; affinity chromatography technology, PMID 15870274; affinity chromatography technology, PMID 23023376; affinity chromatography technology, PMID 20979579; affinity chromatography technology, PMID 20974803
- SQSTM1 physically interacts with PRKCZ (physical interaction). two hybrid, PMID 9566925; affinity chromatography technology, PMID 9566925; coimmunoprecipitation, epithelial cell, cervical cancer cell line, PMID 9566925; gst pull down, PMID 12887891; two hybrid, PMID 12813044; pull down, PMID 15143057; pull down, PMID 12887891
- TLR2 interacts with PRKCZ (physical association). anti bait coimmunoprecipitation, monocyte, PMID 16925784
- TLR2 physically interacts with PRKCZ (physical interaction). coimmunoprecipitation, monocyte, PMID 16925784
- WWC1 interacts with PRKCZ (physical association). pull down, PMID 15081397